Candidate Homo sapiens genes, from OCR of the figure and alias matching: PHF2, MYD88, METTL3, TRAF6, KDM5B, KDM5C, TET2, IRF3, EZH2

Caption: The crossroads of epigenetics and immune pathways. Epigenetics plays an integral role in the regulation of immune pathways. In the TLR signaling pathway, histone methyltransferase SYMD5 catalyzes H4K20me3 to repress TLR4 expression; histone demethylase PHF2 activates TLR4 expression by removal of H3K9me1. Knockdown of JNK will inhibit m6A and METTL3 expression; In the sGAS-STING signaling pathway, DNA demethylases TET2 elevate cGAS levels, histone demethylases KDM5B and KDM5C inhibit STING expression. Histone demethylase Jmjd3 upregulates NF-kB-mediated inflammatory cytokine levels by removal of H3K27me3; In the JAK-STAT signaling pathway, activator of transcription STAT recruits histone acetyltransferases and chromatin-remodeling enzymes, and histone methyltransferase EZH2 and histone acetyltransferase p300 elevate STAT levels. IFN-γ produced by this signaling pathway can induce H3K27me3, which is associated with gene repression; In the PD-1 and PD-L1 pathway, knockdown of METTL3 abolishes m6A modification and reduces stabilization of PD-L1 mRNA, and m6A reader IGF2BP and YTHDF regulates RNA stability and expression levels of PD-L1. DNA methyltransferase inhibitor 5-aza-2’ deoxycytidine (decitabine) enhances PD-1 expression. PAMP, pathogen associated molecular pattern; DAMP, damage associated molecular pattern; TLR, Toll-like receptors; IRAK, interleukin-1 receptor-associated kinase; TRAF6, Tumor necrosis factor receptor-associated factor 6; IRF3, Interferon regulatory factor 3; ISGs, Interferon-stimulated genes
Paper: Autoimmune disease: a view of epigenetics and therapeutic targeting. Siqi Mu, et al. Front Immunol. 2024;15(NA). PMC11599216, F4
Pathway figure: Crossroads of epigenetics and immune pathways
